2'-deoxyuridine
Type: small molecule
Organism: Homo sapiens
Identifier: CHEBI:16450

Curated causal relations that act on it:
CDA (Cytidine deaminase) up-regulates the quantity of 2'-deoxyuridine (small molecule) by chemical modification.
  Evidence (PMID 24183806; Homo sapiens): Cytidine deaminase (CDA, cytidine/2′-deoxycytidine aminohydrolase; EC 3.5.4.5, gene map locus 1p36.2-p35) is an enzyme of the pyrimidine salvage pathways, which catalyzes the formation of uridine and 2′-deoxyuridine by hydrolytic deamination of cytidine and 2′deoxycytidine, respectively.

UPP1 (Uridine phosphorylase 1) up-regulates the quantity of 2'-deoxyuridine (small molecule) by chemical modification.
  Evidence (PMID 21855639; Homo sapiens): Uridine phosphorylase (UPP) catalyzes the reversible conversion of uridine to uracil and ribose-1-phosphate and plays an important pharmacological role in activating fluoropyrimidine nucleoside chemotherapeutic agents such as 5-fluorouracil and capecitabine. Most vertebrate animals, including humans, possess two homologs of this enzyme (UPP1 & UPP2), of which UPP1 has been more thoroughly studied and is better characterized

UPP2 (Uridine phosphorylase 2) up-regulates the quantity of 2'-deoxyuridine (small molecule) by chemical modification.
  Evidence (PMID 21855639; Homo sapiens): Uridine phosphorylase (UPP) catalyzes the reversible conversion of uridine to uracil and ribose-1-phosphate and plays an important pharmacological role in activating fluoropyrimidine nucleoside chemotherapeutic agents such as 5-fluorouracil and capecitabine. Most vertebrate animals, including humans, possess two homologs of this enzyme (UPP1 & UPP2), of which UPP1 has been more thoroughly studied and is better characterized

2'-deoxycytidine (small molecule) up-regulates the quantity of 2'-deoxyuridine (small molecule) as its precursor.
  Evidence (PMID 24183806; Homo sapiens): Cytidine deaminase (CDA, cytidine/2′-deoxycytidine aminohydrolase; EC 3.5.4.5, gene map locus 1p36.2-p35) is an enzyme of the pyrimidine salvage pathways, which catalyzes the formation of uridine and 2′-deoxyuridine by hydrolytic deamination of cytidine and 2′deoxycytidine, respectively.

uracil (small molecule) up-regulates the quantity of 2'-deoxyuridine (small molecule) as its precursor.
  Evidence (PMID 21855639; Homo sapiens): Uridine phosphorylase (UPP) catalyzes the reversible conversion of uridine to uracil and ribose-1-phosphate and plays an important pharmacological role in activating fluoropyrimidine nucleoside chemotherapeutic agents such as 5-fluorouracil and capecitabine. Most vertebrate animals, including humans, possess two homologs of this enzyme (UPP1 & UPP2), of which UPP1 has been more thoroughly studied and is better characterized

TK2 (Thymidine kinase 2, mitochondrial) down-regulates the quantity of 2'-deoxyuridine (small molecule) by chemical modification.
  Evidence (PMID 25215937; Homo sapiens): Thymidine kinase 2 (TK2, EC 27.1.21) catalyzes the transfer of the γ-phosphate group from ATP to the 5′-hydroxyl group of thymidine (dT), deoxycytidine (dC), or deoxyuridine (dU) to form their corresponding monophosphates.